Text mining of the figure suggests these Homo sapiens genes: AKT2, PDX1, TXNIP, NOX4, MAFA, PRX

Caption: Vicious spirals of repeating self-accelerating oxidative stress and dysregulated redox and information signaling as possible causes of type 2 diabetes. Schema of cell events that occur at type 2 diabetes development, as related to oxidative stress and impaired redox homeostasis and signaling, dysfunctional insulin signaling in peripheral tissues, and autocrine insulin signaling in failing pancreatic β cells. Considered “vicious spirals” (depicted by black spirals) of progressive oxidative stress leading to oxidation of proteins, lipids, and DNA, notably mitochondrial DNA, all resulting in further turn of self-accelerating metabolic deterioration and specifically impairment of the glucose sensing. Progressive oxidative stress also impairs redox signaling and autocrine insulin signaling which further deteriorates fitness of β cells and their housekeeping mechanisms, specifically autophagy and mitochondria-specific autophagy, mitophagy, besides initiating an inappropriate apoptosis. Another component of oxidative stress comes from the intake of excessive fatty acids and lipid peroxidation products, generally termed as lipotoxicity. Yet another component results from elevated blood glucose as is known as glucotoxicity further accelerating cell oxidative stress, impairing cell maintenance, dysregulating information signaling and leading to advanced glycation end products (AGEs), (yet further accelerating oxidative stress and other cell stresses), activating polyol pathway and thus again contributing to pro-oxidation redox homeostasis, activating hexosamine pathway and dysregulating crucial survival pathways including insulin receptor (autocrine) signaling, and finally enhancing glycosylation and forming antiparallel crossed β-pleated sheet structure called amylin-derived islet amyloid, promoting β cell cytotoxicity.
Paper: Redox Homeostasis in Pancreatic β Cells. Petr Ježek, et al. Oxid Med Cell Longev. 2012;2012:932838. PMC3532876, Figure 2
Pathway figure: Vicious spirals of repeating self-accelerating oxidative stress and dysregulated redox and information signaling as possible causes of type 2 diabetes
